MNXR147261: S-adenosyl-L-methionine:fatty-acid O-methyltransferase

Reaction: S-adenosyl-L-homocysteine (MNXM1102167) + a fatty acid methyl ester (MNXM11547) = S-adenosyl-L-methionine (MNXM1363767) + Fatty acid (MNXM739606)
Not balanced or not checked.
Compounds:
- S-adenosyl-L-homocysteine (MNXM1102167; chebi:57856), C14H20N6O5S, charge 0, SMILES NC1=NC=NC2=C1N=CN2[C@@H]1O[C@H](CSCC[C@H]([NH3+])C(=O)[O-])[C@@H](O)[C@H]1O
- a fatty acid methyl ester (MNXM11547; chebi:4986), C2H3O2*, charge 0, SMILES [*]C(=O)OC
- S-adenosyl-L-methionine (MNXM1363767; chebi:59789), C15H23N6O5S, charge 1, SMILES C[S+](CC[C@H]([NH3+])C(=O)[O-])C[C@H]1O[C@@H](N2C=NC3=C2N=CN=C3N)[C@H](O)[C@@H]1O
- Fatty acid (MNXM739606; keggC:C00162), CHO2*, charge 0, SMILES [*]C(=O)O
EC numbers: 2.1.1.15 (fatty-acid O-methyltransferase)

The same reaction in each source database:
- KEGG R01349 (S-adenosyl-L-methionine:fatty-acid O-methyltransferase): S-Adenosyl-L-methionine + Fatty acid <=> S-Adenosyl-L-homocysteine + Fatty acid methyl ester
